Pathway figure: Model outlining the roles of GAI/RGA-like GA-signaling components in the plant life cycle
Paper: Gibberellin regulates Arabidopsis seed germination via RGL2, a GAI/RGA-like gene whose expression is up-regulated following imbibition. Sorcheng Lee, et al. Genes Dev. 2002 Mar 1;16(5):646-658. PMC155355, F7
Possible Homo sapiens genes, matched automatically to the figure's text: RGL2, RGL3, FGA

Caption: Model outlining the roles of GAI/RGA-like GA-signaling components in the plant life cycle. In this study, we have shown that RGL2 links an environmental cue (moisture) with the GA-signaling pathway during the regulation of seed germination. Sequence similarity suggests that RGL3 may also regulate seed germination in response to GA. Signaling through GAI and RGA mediates GA-promoted stem elongation and leaf expansion (, ; ; ; ; this work). Signaling through GAI, RGA, and RGL2 may mediate GA-promoted flower and pollen development (; S.C. Lee, H. Cheng, and J. Peng, unpubl.). The activities of GAI, RGA, and RGL1 may well be modulated in response to environmental variables at stages other than seed germination, and possible variables are shown.
